Network: CPS1 deficiency in urea cycle
KEGG network element N00598, Homo sapiens
Type: Variant

Definition:
NH3 -- CPS1*

Steps:
1. The mutant CPS1* fails to act on NH3 (Ammonia).

Variants:
  1373v1 (CPS1*)  CPS1 deficiency

Metabolites:
  Ammonia (C00014)

Genes:
  CPS1; carbamoyl-phosphate synthase 1 (GeneID 1373)

Network maps:
  Urea cycle (nt06010)

Diseases:
  Primary hyperammonemic disorders (Urea cycle disorders) (H01398)
  Carbamoyl phosphate synthetase I deficiency (H00164)

References:
  Kurokawa K et al. Molecular and clinical analyses of Japanese patients with carbamoylphosphate synthetase 1 (CPS1) deficiency. J Hum Genet 52:349-54 (2007) doi:10.1007/s10038-007-0122-9
